Reaction: H2O + 2,3-Dimethoxy-5-methyl-1,4-benzoquinone + Isopentenyladenine riboside <-> Adenosine + Reduced acceptor + 3-Methylbut-2-enal (SABIO-RK)
MetaNetX Reaction: MNXR132848

Zea mays: cytokinin dehydrogenase (EC 1.5.99.12), CKX1 (Q9T0N8). Source: Catalytic reaction of cytokinin dehydrogenase: preference fro quinones as electron acceptors (PMID 14965342).
  - 2,3-Dimethoxy-5-methyl-1,4-benzoquinone + Isopentenyladenine riboside + H2O => 3-Methylbut-2-enal + Reduced acceptor + Adenosine; rate law Ternary Complex Mechanism; recombinant; pH 6.5, 37 °C; kcat 129.8 s^-1, concentration(unknown compound) 4.5e-09 to 7.3e-07 M, concentration(Isopentenyladenine riboside) 0.00015 M, concentration(2,3-Dimethoxy-5-methyl-1,4-benzoquinone) 0.0005 M, Km(Isopentenyladenine riboside) 4.4e-05 M